Regulation of Complement cascade (part 2 of 2)

Organism: Homo sapiens
Source: Reactome R-HSA-977606; GO: regulation of complement activation (GO:0030449)

Part of: Complement cascade

Steps, following the curated links (steps without a link are placed after those that make their inputs), 44 in all:

(44) Clusterin binds C5b-C7, C8, C9
Inputs: CLU + C5b:C6:C7, C8, C9
Outputs: CLU:C5b:C6:C7, C8, C9
Takes place in: extracellular region
Clusterin is a dimer of two fragments of the same translation product, which are disulfide bonded by five cysteines on each peptide (Tobe et al. 1991). It is able to modulate the terminal complement cascade in vitro and prevent cellular lysis by the membrane attack complex (MAC), C5b-9. Clusterin forms complexes with C5b:C6:C7, or C5b:C6:C7:C8 or C5b:C6:C7:C8:C9, as the proteins assemble into the amphiphilic MAC. Clusterin binding renders the complexes soluble and lytically inactive (Jenne & Tschopp 1989, Choi et al. 1989, Murphy et al. 1989, Tschopp et al. 1993).
Where:
  CLU = complex of CLU(228-449), CLU(23-227)
  C5b:C6:C7, C8, C9 = any of C5b:C6:C7, C8, C9(22-559)
  C5b:C6:C7 = complex of C5b, C6, C7
  C5b = complex of C5(752-1676), C5(19-673)
  C8 = complex of C8G, C8A, C8B
  CLU:C5b:C6:C7, C8, C9 = complex of CLU, C5b:C6:C7, C8, C9
References, PMID: 2780565, 1660393, 2489042, 8345200, 2601725

Participating genes (126): 11345, 11346, C1QA, C1QB, C1QC, C1R, C1S, C2, C3, C3AR1, C4A, C4B, C4BPA, C4BPB, C5, C5AR1, C5AR2, C6, C7, C8A, C8B, C8G, C9, CD19, CD46, CD55, CD59, CD81, CFB, CFH, CFHR1, CFHR2, CFHR3, CFHR4, CFHR5, CFI, CLU, CPB2, CPN1, CPN2, CR1, CR2, ELANE, F2, IGHG1, IGHG2, IGHG3, IGHG4, IGHV, IGHV1-2, IGHV1-46, IGHV1-69, IGHV2-5, IGHV2-70, IGHV3-11, IGHV3-13, IGHV3-23, IGHV3-30, IGHV3-33, IGHV3-48, IGHV3-53, IGHV3-7, IGHV3-9, IGHV4-34, IGHV4-39, IGHV4-59, IGHV7-81, IGKC, IGKV1-12, IGKV1-16, IGKV1-17, IGKV1-5, IGKV1D-12, IGKV1D-16, IGKV1D-33, IGKV1D-39, IGKV2-29, IGKV2-30, IGKV2D-28, IGKV2D-30, IGKV2D-40, IGKV3-11, IGKV3-15, IGKV3-20, IGKV3D-20, IGKV4-1, IGKV5-2, IGLC1, IGLC2, IGLC3, IGLC6, IGLC7, IGLV, IGLV1-36, IGLV1-40, IGLV1-44, IGLV1-47, IGLV1-51, IGLV10-54, IGLV11-55, IGLV2-11, IGLV2-14, IGLV2-18, IGLV2-23, IGLV2-33, IGLV2-8, IGLV3-1, IGLV3-12, IGLV3-16, IGLV3-19, IGLV3-21, IGLV3-22, IGLV3-25, IGLV3-27, IGLV4-3, IGLV4-60, IGLV4-69, IGLV5-37, IGLV5-45, IGLV6-57, IGLV7-43, IGLV7-46, IGLV8-61, PROS1, SERPING1, VTN